Inulin (cpd11602) in ModelSEED biochemistry

formula C24H42O21, charge 0, mass 342.0; SMILES OC[C@H]1O[C@@](CO)(OC[C@@]2(OC[C@@]3(O[C@H]4O[C@H](CO)[C@@H](O)[C@H](O)[C@H]4O)O[C@H](CO)[C@@H](O)[C@@H]3O)O[C@H](CO)[C@@H](O)[C@@H]2O)[C@@H](O)[C@@H]1O; InChIKey FLDFNEBHEXLZRX-DLQNOBSRSA-N

Synonyms: (1,2-beta-D-Fructosyl)m; (1,2-beta-D-Fructosyl)m-1; (1,2-beta-D-Fructosyl)n; (1,2-beta-D-Fructosyl)n+1; (2,1-beta-D-Fructosyl)n; (2,1-beta-D-Fructosyl)n+1; 1,1-kestotetraose; Nystose

KEGG C03323, G00741, G04981; MetaCyc NYSTOSE

Formed in:
- H+ [outside] + Inulin [outside] <=> H+ [inside] + Inulin [inside] (rxn05695)
- 2 1F-beta-D-Fructosylsucrose <=> Sucrose + Inulin (rxn23732, EC 2.4.1.100)
- Inulin [outside] <=> Inulin [inside] (rxn28593)
- H2O [inside] + ATP [inside] + Inulin [outside] => ADP [inside] + Phosphate [inside] + H+ [inside] + Inulin [inside] (rxn29776)
- H+ [inside] + Inulin [outside] <=> H+ [outside] + Inulin [inside] (rxn29847)